Caspase 3 complex
Type: complex
Organism: Homo sapiens
Identifier: SIGNOR-C221
Members: CASP3

Targets:
Caspase 3 complex (complex) up-regulates Apoptosis (phenotype) (indirect). PMID 14585074
Caspase 3 complex (complex) up-regulates Cell_death (phenotype) (indirect). PMID 14585074
Caspase 3 complex (complex) up-regulates Chromatine_condensation (phenotype) (indirect). PMID 10200555
Caspase 3 complex (complex) up-regulates DNA_fragmentation (phenotype) (indirect). PMID 10200555
Caspase 3 complex (complex) up-regulates Membrane_blebbing (phenotype) (indirect). PMID 10200555
Caspase 3 complex (complex) up-regulates Muscle_atrophy (phenotype) (indirect). PMID 25787076
Caspase 3 complex (complex) up-regulates Protein_degradation (phenotype) (indirect). PMID 25787076
Caspase 3 complex (complex) up-regulates ACIN1 by cleavage. PMID 10490026
Caspase 3 complex (complex) up-regulates the activity of BAD by cleavage. PMID 15231831
Caspase 3 complex (complex) up-regulates CASP6 by cleavage. PMID 9922454
Caspase 3 complex (complex) up-regulates the activity of CASP9 by cleavage at Asp330. PMID 14585074, PMID 15657060
Caspase 3 complex (complex) up-regulates the activity of DFFA by cleavage. PMID 9108473
Caspase 3 complex (complex) up-regulates DFFB by cleavage. PMID 9108473
Caspase 3 complex (complex) up-regulates GAS2 by cleavage at Asp278. PMID 10564664
Caspase 3 complex (complex) up-regulates the activity of IL18 by cleavage at Asp76, Asp71. PMID 9334240
Caspase 3 complex (complex) stabilizes NFKBIA by cleavage. PMID 9367996
Caspase 3 complex (complex) up-regulates ROCK1 by cleavage. PMID 11283607
Caspase 3 complex (complex) up-regulates the activity of STK4 by cleavage at Asp349, Asp326. PMID 11517310
Caspase 3 complex (complex) down-regulates the activity of AKT (protein family) by cleavage. PMID 10579725
Caspase 3 complex (complex) down-regulates the activity of AKT1 by cleavage. PMID 10579725
Caspase 3 complex (complex) destabilizes BRCA1 by cleavage at Asp1155. PMID 12149654
Caspase 3 complex (complex) down-regulates the activity of GOLGB1 by cleavage at Asp1881. PMID 14970262
Caspase 3 complex (complex) down-regulates GSN by cleavage. PMID 9323209
Caspase 3 complex (complex) down-regulates the activity of GSN by cleavage at Asp403. PMID 9671712
Caspase 3 complex (complex) down-regulates IKBKB by cleavage at Asp242, Asp78, Asp373, Asp546. PMID 11741536
Caspase 3 complex (complex) down-regulates the activity of KDM4C by cleavage. PMID 29207681
Caspase 3 complex (complex) down-regulates the activity of PARP1 by cleavage. PMID 11907276
Caspase 3 complex (complex) down-regulates PSIP1 by cleavage. PMID 18708362
Caspase 3 complex (complex) down-regulates the activity of PTCH1 by cleavage at Asp1405. PMID 12907805
Caspase 3 complex (complex) down-regulates PTCH1 by cleavage at Asp1405. PMID 23074268
Caspase 3 complex (complex) destabilizes RAD51 by cleavage. PMID 11684015
Caspase 3 complex (complex) down-regulates SPTAN1 by cleavage. PMID 9624143
Caspase 3 complex (complex) down-regulates the activity of STX5 by cleavage. PMID 14970262